Coenzyme A biosynthesis in Shouchella clausii (strain KSM-K16) (Alkalihalobacillus clausii)

Class: Cofactor biosynthesis

Sub-pathway: CoA from (R)-pantothenate
Step 1 of 5: Pantothenate kinase, gene coaA (ABC2539), UniProt Q5WEY6, EC 2.7.1.33
  (R)-pantothenate + ATP = (R)-4'-phosphopantothenate + ADP + H(+) [RHEA:16373]
  Location: Cytoplasm
  Evidence for the pathway: by sequence model
Step 1 of 5: Type III pantothenate kinase, gene coaX (ABC0107), UniProt Q5WLV5, EC 2.7.1.33
  (R)-pantothenate + ATP = (R)-4'-phosphopantothenate + ADP + H(+) [RHEA:16373]
  Cofactors: NH4(+), K(+)
  Location: Cytoplasm
  Evidence for the pathway: by sequence model
Step 4 of 5: Phosphopantetheine adenylyltransferase, gene coaD (ABC2377), UniProt Q5WFE8, EC 2.7.7.3
  (R)-4'-phosphopantetheine + ATP + H(+) = 3'-dephospho-CoA + diphosphate [RHEA:19801]
  Cofactors: Mg(2+)
  Location: Cytoplasm
  Evidence for the pathway: by sequence model
Step 5 of 5: Dephospho-CoA kinase, gene coaE (ABC2706), UniProt Q5WEG9, EC 2.7.1.24
  3'-dephospho-CoA + ATP = ADP + CoA + H(+) [RHEA:18245]
  Location: Cytoplasm
  Function: Catalyzes the phosphorylation of the 3'-hydroxyl group of dephosphocoenzyme A to form coenzyme A.
  Evidence for the pathway: by sequence model
